Disease: Nephrolithiasis/osteoporosis, hypophosphatemic
KEGG disease H00888
Category: Urinary system disease

Nephrolithiasis/osteoporosis, hypophosphatemic (NPHLOP) is a genetically heterologous group of disorders characterized by the formation of renal calcium stones or bone demineralization due to impaired renal phosphate reabsorption. It is caused by either mutations in SLC34A1, a sodium-phosphate cotransporter expressed in kidney and polarized osteoclasts, or in sodium-hydrogen exchanger regulatory factor (NHERF)1, that controls renal phosphate transport by trafficking SLC34A1.

## Genes
  (NPHLOP1) SLC34A1 (solute carrier family 34 member 1)
  (NPHLOP2) NHERF1 (NHERF family PDZ scaffold protein 1)

## Pathways
  Parathyroid hormone synthesis, secretion and action (hsa04928)

## Networks
  Hormone/cytokine signaling (nt06325)

## Classification
  Human diseases in ICD-11 classification > 16 Diseases of the genitourinary system > Diseases of the urinary system > GB90  Certain specified disorders of kidney or ureter
  Pathway-based classification of diseases > Endocrine system > nt06325  Hormone/cytokine signaling

## Cross-references
  ICD-11: GB90.48
  MeSH: C567363 C567362
  OMIM: 612286 612287

## References
  Alizadeh Naderi AS and Reilly RF. Hereditary disorders of renal phosphate wasting. Nat Rev Nephrol 6:657-65 (2010) doi:10.1038/nrneph.2010.121
  Prie D et al. Sodium-phosphate cotransporters, nephrolithiasis and bone demineralization. Curr Opin Nephrol Hypertens 13:675-81 (2004) doi:10.1097/00041552-200411000-00015
  Prie D et al. Nephrolithiasis and osteoporosis associated with hypophosphatemia caused by mutations in the type 2a sodium-phosphate cotransporter. N Engl J Med 347:983-91 (2002) PMID:12324554 [SLC34A1]
  Karim Z et al. NHERF1 mutations and responsiveness of renal parathyroid hormone. N Engl J Med 359:1128-35 (2008) PMID:18784102 [NHERF1]
